Organism: Streptococcus suis 05ZYH33
Source: RegPrecise 3
Regulator type: RNA regulatory element
Size: 1 genes in 1 operons
Method: comparative genomics reconstruction; positions are relative to the first gene's start codon

Regulated operons:
- ribU. Element: TTCAAGGCAGGGTGA... at -218 (score 76.4). Genes: ribU (SSU05_1696): Substrate-specific component RibU of riboflavin ECF transporter.

Regulon: FMN regulon
Biological process: Riboflavin biosynthesis
Effector: Flavin mononucleotide
Regulator family: RF00050
Regulog: FMN - Streptococcaceae
